SynGO synapse annotation of Rpl23a
GO-CAM causal activity model. Organism: Mus musculus.
Rationale: 18/5/2018 Pim rule: NAS_CPLX_1 rationale: Ribosomes are present in the axonal compartment (Fig.1, RL22 used as marker protein using the RiboTag mouse line; electron and fluorescence microscopy) and protein translation is shown to occur in this compartment (PMID:27321671). RL23A is a generally accepted constituent of the ribosome. No functions of RL23A are known independent from the ribosomal complex. Inference to term "translation (GO:0006412)" occurs_in "presynapse (GO:0098793)" is trivial. C_ref CC: SynGO ID #1681 ("presynaptic ribosome") P_inf CC: SynGO ID #3157 P_inf CC additional: - Bayes et al.(2012), PMID:23071613, TableS1, prep:psd - Distler et al.(2014), PMID:25211037, Table S1, prep:synapse Complex membership: RL23A protein is a fixed member of the 60S ribosomal subunit complex. - Shown in crystal structure (PMID:28138070, see Fig.1, name: ul23) - GO annotations to "structural constituent of ribosome (GO:0003735)" (ISO and IEA). Experimental description: "In-depth protein profiling of the postsynaptic density from mouse hippocampus using data-independent acquisition proteomics."
Gene products: Rpl23a

Annotated activities:
1. activity of Rpl23a [PMID 25211037]
   part of: translation at presynapse [PMID 25211037]